Organism: Shigella sonnei (strain Ss046)

Sub-pathway: (R)-pantoate from 3-methyl-2-oxobutanoate
Step 1 of 2: 3-methyl-2-oxobutanoate hydroxymethyltransferase, gene panB (SSON_0142), UniProt Q3Z5M6, EC 2.1.2.11
  (6R)-5,10-methylene-5,6,7,8-tetrahydrofolate + 3-methyl-2-oxobutanoate + H2O = 2-dehydropantoate + (6S)-5,6,7,8-tetrahydrofolate [RHEA:11824]
  Cofactors: Mg(2+)
  Location: Cytoplasm
  Evidence for the pathway: by sequence model

Sub-pathway: beta-alanine from L-aspartate
Step 1 of 1: Aspartate 1-decarboxylase, gene panD (SSON_0139), UniProt Q3Z5M9, EC 4.1.1.11
  L-aspartate + H(+) = beta-alanine + CO2 [RHEA:19497]
  Cofactors: pyruvate
  Location: Cytoplasm
  Function: Catalyzes the pyruvoyl-dependent decarboxylation of aspartate to produce beta-alanine.
  Evidence for the pathway: by sequence model

Sub-pathway: (R)-pantothenate from (R)-pantoate and beta-alanine
Step 1 of 1: Pantothenate synthetase, gene panC (SSON_0141), UniProt Q3Z5M7, EC 6.3.2.1
  (R)-pantoate + beta-alanine + ATP = (R)-pantothenate + AMP + diphosphate + H(+) [RHEA:10912]
  Location: Cytoplasm
  Function: Catalyzes the condensation of pantoate with beta-alanine in an ATP-dependent reaction via a pantoyl-adenylate intermediate.
  Evidence for the pathway: by sequence model

Pathway: (R)-pantothenate biosynthesis (cofactor biosynthesis) in Shigella sonnei (strain Ss046).
